Vav 1 guanine nucleotide exchange factor (Proto-oncogene vav, VAV1, UniProt P15498)

Organism: Homo sapiens

Function:
Couples tyrosine kinase signals with the activation of the Rho/Rac GTPases, thus leading to cell differentiation and/or proliferation.

Regulation:
IP3 activates (+) [akt murine thymoma viral oncogene homolog 1:Vav 1 guanine nucleotide exchange factor]